Phospholipid metabolism in Lawsonia intracellularis (strain PHE/MN1-00)

Class: Lipid metabolism

Member: Phosphate acyltransferase, gene plsX (LI0163), UniProt Q1MS07, EC 2.3.1.274
  a fatty acyl-[ACP] + phosphate = an acyl phosphate + holo-[ACP] [RHEA:42292]
  Location: Cytoplasm
  Function: Catalyzes the reversible formation of acyl-phosphate (acyl-PO(4)) from acyl-[acyl-carrier-protein] (acyl-ACP). This enzyme utilizes acyl-ACP as fatty acyl donor, but not acyl-CoA.
  Evidence for the pathway: by sequence model
Member: Glycerol-3-phosphate acyltransferase, gene plsY (LI0198), UniProt Q1MRX2, EC 2.3.1.275
  an acyl phosphate + sn-glycerol 3-phosphate = a 1-acyl-sn-glycero-3-phosphate + phosphate [RHEA:34075]
  Location: Cell membrane; Multi-pass membrane protein
  Function: Catalyzes the transfer of an acyl group from acyl-phosphate (acyl-PO(4)) to glycerol-3-phosphate (G3P) to form lysophosphatidic acid (LPA). This enzyme utilizes acyl-phosphate as fatty acyl donor, but not acyl-CoA or acyl-ACP.
  Evidence for the pathway: by sequence model
